Metoprolol
Oncorhynchus mykiss, Comparative Toxicogenomics Database, MeSH D008790

Effects on cell and tissue processes:
- Metoprolol results in increased cell death, in Gonads, Cell Line (PMID 22718253)
- Metoprolol results in decreased cell growth, in Gonads, Cell Line (PMID 22718253)
